(-)-beta-Phellandrene (cpd08246) in ModelSEED biochemistry

formula C10H16, charge 0, mass 136.0; SMILES C=C1C=C[C@@H](C(C)C)CC1; InChIKey LFJQCDVYDGGFCH-SNVBAGLBSA-N

Synonyms: (-)-3-methylene-6-(1-methylethyl)cyclohexene; (-)-p-mentha-1(7),2-diene; (3R)-3-isopropyl-6-methylenecyclohexene; (4R)-p-mentha-1(7),2-diene; (4S)-beta-phellandrene; (6R)-3-methylidene-6-(propan-2-yl)cyclohex-1-ene; (R)-3-isopropyl-6-methylenecyclohexene; beta-phellandrene

KEGG C11392; MetaCyc CPD-8768; ChEBI 129

Formed in:
- Isopentenyldiphosphate + Farnesylfarnesylgeraniol => PPi + all-trans-Heptaprenyl diphosphate + (-)-beta-Phellandrene (rxn03890, EC 2.5.1.11)
- Neryl diphosphate => PPi + (-)-beta-Phellandrene (rxn16533, EC 4.2.3.51)
- Geranyldiphosphate => PPi + (-)-beta-Phellandrene (rxn24055, EC 4.2.3.52)
Consumed in:
- H+ + (-)-beta-Phellandrene => alpha-terpinyl cation (rxn28183)